SynGO synapse annotation of Caprin1
Organism: Mus musculus
Type: Gene Ontology causal activity model
Rationale: The supplemental table S1 contains 1264 proteins identified in the PSD preparation (Synaptic junctional protein preparation).. Experimental description: Briefly adult mouse brains (2-16 months, 20 animals, 10 g wet weight) were homogenized ... p. 915
Gene products: Caprin1

Annotated activities:
1. activity of Caprin1 [PMID 16452087]
   occurs in: synapse (part of brain) [PMID 16452087]